Organism: not recorded
EC: 1.2.1.3
Copies in the complex: 4

Reactions catalysed
9-cis-Retinal + NAD + Water => 9-cis-Retinoic acid + NADH
Vitamin A + NAD + Water => all-trans-Retinoic acid + NADH

Enzyme or complex: Retinal dehydrogenase 1 (Aldehyde dehydrogenase, Aldh, UniProt A9J7N9)